Signal transducer and activator of transcription 3 (STAT3) pathways involved in immune escape
Immune biomarkers of anti-EGFR monoclonal antibody therapy. S. Trivedi, et al. Ann Oncol. 2015 Jan;26(1):40-47. PMC4269339, F2

Signal transducer and activator of transcription 3 (STAT3) pathways involved in immune escape. epidermal growth factor receptor (EGFR) overexpression noted in squamous cell carcinoma of the head and neck results in constitutive STAT3 activation through the JAK/STAT pathway. STAT3 is a known oncogenic transcription factor which results in tumor growth and immune suppression, in part due to the induction of immunosuppressive cytokines such as interleukin 6 (IL-6), vascular endothelial growth factor (VEGF) and interleukin 10 (IL-10). The IL-6R/CD130 signaling complex, also upregulated in squamous cell carcinoma of the head and neck, is a major pathway in EGFR-independent STAT3 activation and may contribute to the modest response seen in therapy with EGFR-blocking antibodies. Interferon-γ (IFN-γ) activates STAT1 phosphorylation which opposes the action of STAT3, EGFR overexpression activates SHP2 which conversely inhibits the phosphorylation of STAT1.

Automatic matches of the figure's words to Homo sapiens gene names (unchecked): EGF, IFNG, EGFR, STAT1, STAT3, TAP1, TAP2
